Automatic matches of the figure's words to Homo sapiens gene names (unchecked): MAPK9, MAPK8, SRC, MAPK10

Caption: propose that saturated long chain fatty acids (FA) can induce new intracellular membranes to form that bind c-Src, leading to its autophosporylation and activation, and starting a JNK signaling cascade giving rise to insulin resistance. These new membrane domains result from an imbalance in the incorporation of saturated (orange) and unsaturated (blue) fatty acids from diet. Dietary fat can also induce new lipid droplets. Rich in saturated chains, these new surfaces, bilayer or monolayer, could induce the accumulation of dually myristoylated and palmitoylated proteins via interaction of their saturated alkyl chains. c-Src is myristoylated, not palmitoylated, and binds to surfaces with anionic lipids. Long chain saturated fatty acids may also overload sphingomyelin synthesis pathway and lead to the accumulation of ceramides, lipid signaling molecules also capable of induction of insulin resistance.
Paper: Long, saturated chains: tasty domains for kinases of insulin resistance. Vladimir Lizunov, et al. Dev Cell. ;21(4):604-606. PMC3541012, Figure 1
Pathway figure: Long, saturated chains: tasty domains for kinases of insulin resistance
